# 2-Oxazolidinone
KEGG compound C06695

## Properties
- Formula: C3H5NO2
- Exact mass: 87.0320
- Mol weight: 87.08

## Classification
- Compounds with biological roles > Antibiotics > Others > Cyclic lactones

## Cross-references
- CAS: 497-25-6
- PubChem: 8920
- ChEBI: 1237
- NIKKAJI: J36.850D
